# Miscellaneous
Organism: Homo sapiens
Source: Almen2009, mainclass

Members (504):
- 113, A8MWL6, AMIGO1, AMIGO2, AMIGO3, ANO10, ANO2, ANO5, ANO6, ANO7, ANO9, ARMC10, ARMCX1, ARMCX2, ARMCX3, ARMCX4, ARMCX6, ATL2, BCAM, BTN1A1, BTN2A1, BTN2A2, BTN2A3P, BTN3A1, BTN3A2, BTN3A3, BTNL2, BTNL3, BTNL8, CADM1, CADM2, CADM3, CD151, CD22, CD33, CD37, CD53, CD63, CD82, CD9, CDH10, CDH11, CDH12, CDH15, CDH16, CDH17, CDH18, CDH19, CDH2, CDH20
- CDH22, CDH24, CDH3, CDH4, CDH5, CDH6, CDH7, CDH8, CDH9, CDHR1, CDHR2, CDHR4, CDHR5, CEACAM18, CEACAM19, CEACAM21, CEACAM3, CEACAM4, CEACAM5, CEACAM6, CEACAM7, CERS1, CERS4, CERS5, CHL1, CKLF, CLDN1, CLDN10, CLDN11, CLDN12, CLDN14, CLDN15, CLDN16, CLDN17, CLDN18, CLDN19, CLDN2, CLDN20, CLDN22, CLDN23, CLDN25, CLDN3, CLDN4, CLDN6, CLDN7, CLDN9, CLMP, CLSTN1, CLSTN2, CMTM2
- CMTM3, CMTM4, CMTM5, CMTM6, CMTM7, CMTM8, CNIH1, CNIH3, CNIH4, CRB1, CRB2, CRB3, CRTAM, CSMD1, CSMD3, CTAGE1, CTAGE6, DCHS1, DCHS2, DLK1, DLK2, DLL1, DLL3, DLL4, DNAJB14, DNAJC1, DNAJC14, DNAJC15, DNAJC16, DNAJC18, DNAJC22, DNAJC25, DNAJC30, DPY19L1, DPY19L2, DPY19L2P1, DPY19L2P2, DPY19L3, DPY19L4, DSC1, DSC2, DSC3, DSCAM, DSG1, DSG2, DSG3, DSG4, DYSF, EFNB1, EFNB2
- EFNB3, ELFN2, ELOVL1, ELOVL2, ELOVL3, ELOVL4, ELOVL6, ELOVL7, EMP1, EMP2, EMP3, ERMAP, ERVFC1, ERVFC1-1, ERVFRD-1, ERVK-18, ERVK-19, ERVK-21, ERVK-24, ERVK-25, ERVK-8, ERVK-9, ERVK13-1, ERVMER34-1, ERVPABLB-1, ERVS71-1, ERVW-1, F11R, FAM163A, FAM163B, FAT2, FAT4, FER1L5, FER1L6, FLRT2, FLRT3, GBP1, GBP3, GBP7, GJA1, GJA10, GJA3, GJA4, GJA5, GJA8, GJA9, GJB1, GJB2, GJB3, GJB4
- GJB5, GJB6, GJB7, GJC1, GJC2, GJC3, GJD2, GJD3, GJD4, GJE1, GP1BB, GP5, GP9, HERVK, HIGD1A, HIGD1B, HIGD1C, HIGD2A, HIGD2B, HLA-A, HLA-B, HLA-C, HLA-DMA, HLA-DMB, HLA-DOA, HLA-DOB, HLA-DPA1, HLA-DPB1, HLA-DQA2, HLA-DRA, HLA-DRB1, HLA-DRB5, HLA-G, IFITM1, IFITM2, IFITM3, IFITM5, IGSF9, IGSF9B, ITM2A, ITM2B, ITM2C, JAG1, JAML, JPH1, JPH2, JPH3, KIRREL1, KIRREL2, KIRREL3
- L1CAM, LHFPL4, LHFPL7, LIM2, LINGO1, LINGO2, LINGO4, LRFN1, LRFN2, LRFN3, LRFN4, LRIG2, LRIG3, LRIT1, LRIT3, LRRC15, LRRC19, LRRC24, LRRC25, LRRC3, LRRC32, LRRC37A2, LRRC37A3, LRRC3B, LRRC3C, LRRC4, LRRC4B, LRRC4C, LRRC52, LRRC53, LRRC59, LRRC66, LRRC8A, LRRC8B, LRRC8C, LRRC8D, LRRC8E, LRRN1, LRRN2, LRRN3, LRRN4, LRRTM1, LRRTM2, LRRTM4, LRTM1, LRTM2, MAG, MAL, MAL2, MALL
- MIA2, MILR1, MPZL1, MPZL2, MPZL3, MS4A1, MS4A10, MS4A12, MS4A13, MS4A2, MS4A3, MS4A4A, MS4A5, MS4A6A, MS4A6E, MS4A7, MS4A8, MYADM, MYOF, NCAM1, NCAM2, NFASC, NLGN2, NLGN3, NLGN4X, NRCAM, NRROS, ORMDL1, ORMDL2, ORMDL3, OTOF, PCDH11Y, PCDH17, PCDH18, PCDH19, PCDH7, PCDH8, PCDH9, PCDHB1, PCDHB10, PCDHB11, PCDHB12, PCDHB13, PCDHB14, PCDHB15, PCDHB16, PCDHB2, PCDHB3, PCDHB4, PCDHB5
- PCDHB6, PCDHB7, PCDHB8, PCDHB9, PLLP, PLP2, PMP22, PRPH2, PRRT2, Q9N2J8, Q9N2K0, RAET1E, RAET1G, REEP2, REEP3, REEP4, REEP5, RNFT1, RNFT2, ROM1, RTN1, RTN2, RTN3, RTN4, RTP1, RTP2, RTP3, RTP4, SCAMP1, SCAMP2, SCAMP4, SCAMP5, SEMA4A, SEMA4C, SEMA4D, SEMA4F, SEMA4G, SEMA5A, SEMA6A, SEMA6B, SEMA6C, SEMA6D, SGCA, SGCB, SGCD, SGCG, SGCZ, SIGLEC10, SIGLEC12, SIGLEC14
- SIGLEC15, SIGLEC5, SIGLEC7, SIGLEC8, SIGLEC9, SIRPB1, SIRPB2, SIRPG, SLITRK1, SLITRK2, SLITRK3, SLITRK4, SLITRK5, SLITRK6, SMIM3, SNHG28, SPATA31A1, SPATA31A3, SPATA31A5, SPATA31A6, SPATA31A7, SPATA31D1, SPATA31D4, SYNGR1, SYNGR3, SYNGR4, SYNPR, SYP, SYPL1, SYPL2, SYT1, SYT10, SYT11, SYT13, SYT15, SYT2, SYT3, SYT4, SYT5, SYT6, SYT8, SYT9, TENM2, TENM4, TIGIT, TM4SF18, TM4SF19, TM4SF20, TM4SF4, TM4SF5
- TM9SF2, TM9SF3, TM9SF4, TMED1, TMED10, TMED2, TMED4, TMED5, TMED6, TMED7, TMED9, TMEM132A, TMEM132B, TMEM132D, TMEM132E, TMEM30A, TMEM30B, TMEM63A, TMEM63B, TMEM63C, TPBG, TRAM1, TRAM1L1, TRAM2, TRARG1, TRIL, TSPAN1, TSPAN12, TSPAN13, TSPAN14, TSPAN15, TSPAN16, TSPAN19, TSPAN2, TSPAN3, TSPAN31, TSPAN32, TSPAN4, TSPAN5, TSPAN6, TSPAN8, ULBP1, ULBP2, UPK1A, UPK1B, UPK3A, UPK3BL1, VASN, VSIG1, VSIG2
- VSIG4, VSIG8, VSTM1, VSTM2L